IscR regulon
Rhodospirillum centenum SW, RegPrecise 3

Biological process: Iron-sulfur cluster biogenesis
Effector: Iron-sulfur cluster redox state
Regulator family: Rrf2
Regulator locus tag: RC1_1618
Regulog: IscR - Rhodospirillales
Regulator type: Transcription factor
Regulation mode: activator (repressor)
Size: 4 genes in 1 operons
Method: comparative genomics reconstruction; positions are relative to the first gene's start codon

Regulated operons:
- cysE-iscR-iscS2-hscB. Site: ATACTTGACCATACTGGTAGGTCAT at -129 (score 6.6). Genes: cysE (RC1_1619): Serine acetyltransferase (EC 2.3.1.30); iscR (RC1_1618): Iron-sulfur cluster regulator IscR; iscS2 (RC1_1616): Cysteine desulfurase (EC 2.8.1.7), IscS subfamily; hscB (RC1_1615): Chaperone protein HscB.
